Degeneration of dopaminergic neurons of the nigrostriatal pathway leads to Parkinsonian motor deficits
Key event relationship 910, AOP-Wiki
Upstream event: Degeneration of dopaminergic neurons of the nigrostriatal pathway
Downstream event: Parkinsonian motor deficits

Taxa (evidence): human (high), rat (high), mice (high)
Life stages: Adult (high)
Sex: Male (high), Female (high)

Part of:
- Inhibition of the mitochondrial complex I of nigro-striatal neurons leads to parkinsonian motor deficits (AOP 3)
- Inhibition of the mitochondrial complex III of nigro-striatal neurons leads to parkinsonian motor deficits (AOP 587)
- Inhibition of the mitochondrial complex II of nigro-striatal neurons leads to parkinsonian motor deficits (AOP 588)
- Inhibition of the mitochondrial complex IV of nigro-striatal neurons leads to parkinsonian motor deficits (AOP 589)
- Redox cycling of a chemical by mitochondria leads to degeneration of nigrostriatal dopaminergic neurons (AOP 593)

Description:
Degeneration of dopaminergic (DA) neuron terminals in the striatum and the degeneration of DA neurons in the substantia nigra pars compacts (SNpc) are the defining histopathological events observed in idiopathic, familial, and toxicant-evoked cases of Parkinson’s Disease (PD) (Tolwani et al. 1999; Bove et al. 2012). The loss of nigrostriatal DA neurons leads to a decline in the levels of DA in the striatum (Koller et al. 1992). Striatal DA is involved in the modulation of extrapyramidal motor control circuits. A decline in striatal DA leads to an overactivation of the two principal basal ganglia output nuclei (GPi/STN). Therefore, the inhibitory GABAergic neurons that project to thalamo-cortical structures are overactivated and inhibit cortical pyramidal motor output performance. This inhibited output activity is responsible for key clinical symptoms of PD such as bradykinesia and rigor.

Evidence collection:
- Revision of AOP3 (Project: NP/EFSA/PREV/2024/02):
The implementation of AOP3 is based on a negotiated procedure with EFSA (reference NP/EFSA/PREV/2024/02). This procedure is intended to update AOP3 by adding more evidence to the AOP Wiki, considering the contribution of mitochondrial complex I and III inhibition and the increase of redox cycling, for which a strong biological plausibility that these events lead to degeneration of dopaminergic neurons exist.
For additional complex I and complex III inhibitors, literature was identified using a stressor-based search strategy to retrieve essentiality data and data linking KE910 through the selected stressors in in vivo studies. Tailored search strings, detailed in a dedicated section at the end of this document, were designed by two information specialists in collaboration with the project team. For each selected stressor, the information specialists conducted a literature search using a quasi-systematic approach. They employed both textwords and database-specific subject headings where available, across the following databases: PubMed, Embase via Elsevier, Web of Science via Clarivate, and Scopus.  Further details are described in the “AOP development strategy" section of AOP 3 (cI inhibitors) and AOP 587 (cIII inhibitors). 
For redox cycling the update to AOP3 includes the upload of a revised version of the proposed AOP published in the EFSA Journal in 2017, which formed the basis for developing this relationship. Moreover, experimental evidence for a causal link between mitochondrial redox cycling of chemicals and elevated mitochondrial reactive oxygen species (ROS) production has been derived from studies using isolated mitochondria, submitochondrial particles, and cellular systems.
- Not endorsed

Biological plausibility:
The mechanistic understanding of striatal DA and its regulatory role in the extrapyramidal motor control system is well established (Alexander et al. 1986; Penney et al. 1986; Albin et al. 1989; DeLong et al. 1990; Obeso et al. 2008; Blandini et al. 2000). The selective degeneration of DA neurons in the SNpc (and the subsequent decline in striatal DA levels) have been known to be linked to PD symptoms for more than 50 years (Ehringer et al. 1960). The reduction of DA in the striatum is characteristic for all etiologies of PD (idiopathic, familial, chronic manganese exposure) and related parkinsonian disorders (Bernheimer et al. 1973), and it is not observed in other neurodegenerative diseases, such as Alzheimer’s or Huntington’s Diseases (Reynolds et al. 1986). In more progressive stages of PD, not only a loss of DA neuronal terminals in the striatum, but also a degeneration of the entire DA neuron cell bodies in the substantia nigra pars compacta (SNpc) was detected (Leenders et al. 1986; Bernheimer et al. 1973). The different forms of PD exhibit variations in the degradation pattern of the SNpc DA neurons. In idiopathic PD, for example, the putamen is more severely affected than the caudate nucleus (Moratalla et al. 1992; Snow et al. 2000). All different PD forms however are characterized by the loss in striatal DA that is paralleled by impaired motor output (Bernheimer et al. 1973). Characteristic clinical symptoms of motor deficit (bradykinesia, tremor, or rigidity) of PD are observed when more than 80 % of striatal DA is depleted (Koller et al. 1992). These findings on the correlation of a decline in striatal DA levels as a consequence of SNpc DA neuronal degeneration with the onset of clinical PD symptoms in man provide the rationale for the current standard therapies that aim to supplement striatal DA, either by the application of L-DOPA, or by a pharmacological inhibition of the endogenous DA degradation-enzyme monoaminde oxidase B (MAO-B). These treatments result in an elevation of striatal DA that is correlated with an improvement of motor performance (Calne et al 1970). The success of these therapies in man as well as in experimental animal models clearly confirms the causal role of dopamine depletion for PD motor symptoms.

Empirical evidence:
The experimental support linking the degeneration of DA neurons of nigrostriatal pathways with the manifestation of motor symptoms characteristics of parkinsonian disorders comes from human clinical observations as well as from primates, mice and rat in vivo models using DA neuron ablation by toxicants. The levels of striatal DA corrected with the onset of PD symptoms, and dopaminergic degeneration preceed the onset of motor symptoms. The exemplary animal studies selected here are based on the use of MPTP or rotenone. The efficacy of MPTP or rotenone treatment depends on the regimen applied (acute, subacute, chronic administration), the age of the animals, and the strains used. For the interpretation of the studies, it is important that in some animal models the initial depletion of DA is only partially explained by neurite degeneration. The other contributing factors are downregulation of TH, and depletion of DA from synaptic terminals. These effects recover after 1-2 weeks. This makes the time point of measurement important for the correlation of effects. Moreover, the mouse brain has a very high plasticity after damage, so that motor deficits can recover after several weeks although there is pronounced dopaminergic neuro degeneration.
Rat in vivo models
- Rat/rotenone: Correlation between striatal DA, SNpc DA neurons, and motor deficits. Lewis rats exposed to systemic rotenone (3 mg/kg/ day i.p.) exhibited a loss of TH positive neurons in the SNpc by 45 %. Motor deficits were assessed by the postural instability test and by the rearing test. While 3 month old animals developed motor symptoms after 12 days of rotenone exposure, 7 month and 12 month old animals developed motor symptoms already after 6 days of exposure. Rotenone treatment elicited a progressive development of motor deficits that was reversible when treated with a DA agonist. Similar to that, the loss of rearing performance evoked by rotenone was reversed by the DA agonist apomorphine. Rotenone elicited terminal loss in the dorsolateral structures. While in the dorsolateral striatum, a significant loss of TH-positive neurites was detected, striatal cell bodies were spared from degeneration. Initial striatal DA levels (75 ng/ mg protein) dropped to 45 % following rotenone treatment (Cannon et al. 2009).
- Rat/6-OHDA: Destruction of nigrostriatal DA neurons. Unilateral injection of 6-OHDA into the dopaminergic nigrostriatal pathway leads to a preferential loss of DA neurons that is correlated with the onset of rotational motor deficits (Luthman et al. 1989; Perese et al. 1989; Przedborski et al. 1995).
- Rats/rotenone: Correlation between striatal dopamine and motor symptoms; partial reversibility by L-DOPA. Rats were exposed to 2.5 mg/kg rotenone, daily, for 48 days. Dopamine detected in the anterior striatum and posterior striatum was reduced by ca. 50 % after rotenone treatment. Rotenone treatment resulted in a significantly prolonged descent latency compared to control in the bar test and grid test. In the catalepsy test, descent latency dropped from 35 s of the controls to 5 s. In the grid test, a reduction from 30 s (control) down to 4 s (rotenone) was observed. The average distance travelled within 10 min by the animals was reduced from 37 m to 17 m in the rotenone group. Average number of rearings declined from 65 to 30; the time of inactive sitting of 270 s in controls was increased to 400 s in the rotenone group (Alam et al. 2004).
- Rat/rotenone: Correlation between striatal dopamine and motor symptoms. Rats were treated with rotenone either at doses of 1.5 mg/kg or 2.5 mg/kg over two months with daily i.p. injections. In the 2.5 mg/kg group, striatal DA levels dropped from 6400 pg/mg in the controls to 3500 pg/mg in the rotenone group. Rotenone treated animals showed an extended descent latency (5 to 50). In a vertical grid test, latency time increased from 9 s to 72 s (Alam et al. 2002).
- Rats/rotenone: Correlation between nigrostriatal TH intensity and motor symptoms. Rats were treated with different doses of rotenone for 21 days with daily i.v. or s.c. injections. In the 2.5 mg/kg group, TH intensity in the striatum dropped from 0.2 to 0.12. The average time to initiate a step increased from 5 s in the controls to 11 s in the rotenone group. Spontaneous rearing scores dropped from 80 % of the vehicle treated controls to 20 % in the rotenone group (Fleming et al. 2004).
- Rat/rotenone: In middle-aged rats exposed to rotenone (3 mg/kg/day for 6 days), a reduction of striatal DA levels and TH positive neurons by ca. 50 % correlated with impairments rearing performance and postural instability tests (Cannon et al. 2009).
- Rat/rotenone: In rats, exposed to rotenone (2.5 mg/kg/day), spontaneous locomotor activity was reduced by ca. 50 % after 1 week of rotenone treatment. This impaired motor performance was correlated with a loss of striatal DA fibers by 54 % and a loss of nigral DA neurons by 28.5 % (Höglinger et al. 2003).
Mouse in vivo models
- Mouse/MPTP: In mice exposed to MPTP in combination with probenecid, both a chronic treatment scheme (MPTP 25 mg/kg, in 3.5 day intervals for 5 weeks) as well as a subacute treatment scheme (25 mg/kg, 1x per day for 5 days) resulted in a deletion of striatal DA that was directly correlated with impairments in motor symptoms (Petroske et al. 2001).
- Mouse/MPTP: In a mouse model exposed to MPTP at 15 day intervals (36 mg/kg), lower rotarod performance was observed after the fourth injection. The decline in motor performance was correlated with the decline in TH-immunoreactivity in the striatum (r2 = 0.87) (Rozas et al. 1998).
- Mouse/D2 receptor knockout. Mice deficient in D2 receptors displayed akinesia, bradykinesia and a reduction in spontaneous movement (Baik et al. 1995).
Monkey in vivo models
- Monkey/MPTP: Correlation between striatal DA, SNpc DA neuron number and PD symptoms. Macaca exposed to MPTP (i.v) (0.2 mg/kg, daily) display signs of PD at day 15, including motor abnormalities. The transition between the presymptomatic and symptomatic period occurred between day 12 and day 15 of MPTP exposure. At day 15, TH neurons in the SNpc were reduced by 50%, DAT binding autoradiography studies revealed a decline in binding also by 50% at day 15. Compared with control values of 150 pg/µg protein, the DA content of the caudate nucleus dropped to values < 10 pg/µg protein at day 15. In the putamen, DA levels dropped from 175 pg/µg protein to 20 pg/µg protein at day 15 (Bezard et al. 2001).
- Monkey/MPTP: Correlation between striatal DA, SNpc DA neurons, and PD symptoms. Monkeys display a motor symptom pattern similar to that observed in humans. In order to optimize a MPTP intoxication protocol that allows a gradual development of nigral lesion, different states of PD symptom severity were defined and correlated with the amount of striatal DA and the number of TH-positive neurons in the SNpc. Asymptomatic monkeys displayed a reduction in striatal DA by 30 %, a neuronal loss in the SNpc by 40 %, and a decline in striatal expression of TH, DAT and VMAT2 by 50-60 %. Monkeys that recovered from early PD symptoms displayed a reduction of striatal DA of 50 %, a loss of TH neurons in the SNpc and a loss of DAT and VMAT2 expression up to 60 %. In animals with moderate PD symptoms, striatal DA levels as well as TH positive neurons and DAT and VMAT 2 expression were reduced by 70-80 %. Animals with severe PD symptoms displayed remaining levels of striatal DA and SNpc expression of TH, DAT and VMAT2 of around 20 % compared to untreated controls (Blesa et al. 2012).
- Monkey/MPTP: The established model of basal ganglia wiring received ample experimental support in recent years. For instance, an increase in the inhibitory output by GPi/STN has been observed in MPTP treated monkeys, similar to the situation in idiopathic PD patients. These findings were corroborated by observations indicating an elevated mitochondrial activity and an elevated firing rate of the inhibitory output nuclei detected on the level of individual neurons (Mitchell et al. 1989; Filion et al. 1991). Lesions in the output ganglia of monkeys lead to a reduction in the output and to an improvement in motor control (Bergman et al. 1990; Aziz et al. 1991). In analogy to these lesion experiments, deep brain stimulation of these regions results in a profound improvement of motor performance in PD patients (Limousin et al. 1999; Ceballos-Baumann et al. 1994).
Human PD
- Human PD: Association of PD phenotype with impaired striatal DA. In the brains of human PD patients, a significant decrease of striatal DA was observed (Lloyd et al. 1975). In the caudate nucleus, levels of DA dropped from control values of 4 µg/g tissue to levels of 0.2 µg/g. In the putamen, control values were in the range of 5 µg/g and 0.14 µg/g in the PD patient group. The levels of DA in the striata of DA patients that received L-DOPA treatment was 9-15 times higher compared with non-treated PD cases.
- Human PD: Correlation between striatal DA loss and degeneration of DA neurons in the SNpc. Examinations of the brains of PD patients revealed morphological damage in the SNpc, accompanied by the degeneration of DA neurons (Earle et al. 1968).
- Human: Association of striatal DA levels and motor performance. In order to substitute degenerated DA neurons in the SNpc, human fetal tissue from the ventral mesencephalon was transplanted to the caudate and putamen in idiopathic cases PD as well as in patients that developed PD-related motor deficits as a consequence to MPTP intoxication. Transplanted cells led to a reinnervation of the striatum with DA projections (Widner et al. 1992; Kordower et al. 1995, 1998). In these case studies, patients demonstrated a sustained improvement in motor function (decline in rigidity score by more than 80 %).
- Human PD: correlation between nigrostriatal DA neuron content and motor symptoms. Imaging of DAT was performed by the use of 123I-FP-CIT SPECT (single photon emission computed tomography). Clinical PD severity was determined by using the Unified Parkinsons Disease Rating Score (UPDRS). In PD patients, DAT binding in the striatum, caudate, and putamen correlated with disease severity and duration of disease (Benamer et al. 2000).
- Human PD: correlation between 18F-dopa uptake measured by PET and the onset of motor symptoms detected according the UPDRS. 18F-dopa influx rate constants (Ki/min) were reduced in the midbrain from 0.008 to 0.006, in the right putamen from 0.017 to 0.0036, and in the left putamen from 0.017 to 0.005 (Rakshi et al. 1999).
- Human PD: correlation between putamen influx rate (Ki/min). Ki (control): 0.0123; asymptomatic PD (no observable motor deficits): 0.0099; symptomatic PD (clinically evident motor deficits): 0.007. Mean UPDRS value was "15.1 7.5". A correlation coefficient of -0.41 was detected between motor UPDRS and putamen influx (Ki) (Morrish et al. 1995).
- Human PD: Correlation of the degree of monoaminergic degeneration in early PD with motor symptoms assed by the UPDRS and the Hoehn and Yahr Stage scale. For PET imaging, 18F-9-fluoropropyl-dihydrotetrabenzazine that targets VMAT2 was used. Uptake of the tracer was reduced by 20-36 % in the caudate, by 45-80 % in the putamen, and by 31 % in the substantia nigra. This correlated with a total UPDRS value of "12.1 7.1" in the PD group, respectively with a HY value of "1.0 0.1" in the PD group compared to controls (Lin et al. 2014).
- Human PD: Correlation between the decline in 18F-dopa rate constant (Ki) and the onset of motor deficits. The 18F-dopa rate constant Ki was reduced in the caudate nucleus (0.011 down to 0.0043) and inversely correlated with an increase in the UPDRS from "11.9 5.2" to "50 11.6" (Broussolle et al. 1999).
- Human PD: Correlation between striatal DAT binding measured by the use of 123I-CIT SPECT and motor deficits. A correlation coefficient between 123I-CIT binding and UPDRS motor scale of -0.56 was detected. A correlation coefficient of -0.64 between 123I-CIT binding and Hoehn and Yahr stage scale was detected. Motor symptoms in the clinically less affected body side show a closer correlation with striatal DAT binding (Pirker et al. 2003).
- Human PD: Correlation between the reduction in the putamen uptake of 18F-CFT and the severity of PD motor symptoms. 18F-CFT uptale was reduced to 18 % in the putamen, to 28% in the anterior putamen, and to 51 % in the caudate nucleus (Rinne et al. 1999).
- Human PD: Reduction in 123I-CIT binding in the putamen by 65 % correlated with a mean UPDRS score of 27.1 (Tissingh et al. 1998).
- Association between striatal DA and motor performance. Application of L-DOPA leads to a substitution of DA in the striatum and improves motor performance. (Boraud et al. 1998; Gilmour et al. 2011; Heimer et al. 2002; Papa et al. 1999; Hutchonson et al. 1997; Levy et al. 2001).
- Revision of AOP3 (Project: NP/EFSA/PREV/2024/02):
Deguelin
In experimental rat models, chronic subcutaneous infusion of deguelin at 6 mg/kg/day for up to 14 days induced selective degeneration of the nigrostriatal dopaminergic pathway (Caboni et al. 2004). This was evidenced by reduced tyrosine hydroxylase (TH) immunoreactivity in the striatum and substantia nigra, along with silver staining indicative of degenerating nerve terminals. Affected animals exhibited hypokinesia, unsteady gait, hunched posture, and rigidity in some cases, mimicking PD-like motor symptoms. At a lower dose (3 mg/kg/day), deguelin did not produce significant neurodegeneration, highlighting a dose-dependent effect. Overall, about 50% of rats treated at the higher dose developed PD-like lesions. Biochemical analysis revealed that the the neuropathology rating observed after exposure to 6 mg/kg b.w. (14 days) correlate with the brain concentration of the parent compound (0.24–0.39 ppm), not its metabolites (Caboni et al. 2004). -
Paraquat
- Paraquat treatment (10 mg/kg twice a week for 4 weeks) of young adult Sprague-Dawley rats (2 months old) induced a significant loss of nigral dopaminergic neurons (by Nissl staining and TH immunostaining) in SNpc of 15% and a mixed pattern of motor impairments (postura deficit, decrease in speed and mobility), which may have been related to early effects of nigral dopaminergic neuronal loss (Cicchetti et al., 2005).
- Adult C57 BL/6 mice treated i.p. with paraquat (5 and 10 mg/kg) showed a dose-dependent decrease in substantia nigra dopaminergic neurons (36% and 61%, respectively, assessed by Fluoro-gold prelabelling method), a decline in striatal dopamine nerve terminal density (87% and 94%, respectively, assessed by TH immunoreactivity) and neurobehavioural syndrome characterised by reduced ambulatory (locomotor) activity (Brooks et al., 1999).
- Paraquat treatment (i.p. 10 mg/kg twice a week for 4 weeks) of male Swiss Albino mice, 22–14 weeks old, induced progressive motor dysfunction with severe postural instability and gait impairment. A concomitant decrease in the expression levels of TH in SN (approximately 60%), FC (frontal cortex) and hippocampus and a decrease (approx. 40%) in TH+ and FOX3+ neurons in SN were observed (stereological evaluation). As part of the toxicological evaluation of the most suitable sublethal dose, mice were also treated at 5 mg/kg by i.p. twice a week for 4 weeks. In addition, a decrease in DOPA-decarboxylase was observed in the SN and FC. The only endpoint measured (in addition to the general toxicity endpoints) was the neuronal countin the SN. A statistical signi!cant decrease (approximately 15%) in TH+ and FOX3+ neurons was observed (Mitra et al., 2011).
- Male C57BL/6 mice, 6 weeks, 5 months and 18 months old, were i.p. treated with paraquat at 10 mg/kg twice a week for 3 weeks (6 injections in total). Age-dependent reduction in locomotor activity and motor coordination was observed. The 18-month old mice were themost severely affected and failed to recover 24 h post treatment. Progressive reduction indopamine metabolites and turnover were greatest in the 18-month old group of animals.Increased in striatal TH activity was observed in the 6-week-old and 5-month-old animals butnot in 18-month-old mice. The number of nigrostriatal dopaminergic neurons was reduced inall age group animals but these losses, along with the decreases in striatal TH protein levels,were progressive in 18-month-old paraquat groups between 2 weeks and 3 months postexposure.(Thiruchelvam et al., 2003).
- Intracerebral injection of 1–5 lg paraquat in male Wistar rats (3 months old) for 16 weeks caused dose-dependent depletion DOPA in the ipsilateral striatum starting 2 weeks after treatment (long-lasting and irreversible) up to 91.5% at 3 lg paraquat. Paraquat inducedmarked loss of Nissl substances and severe loss of neurons at 3 lg. PQ caused dosedependent rotational behaviour in rats, contralateral to the lesion side, in response toapomorphine administration (inducing circling behaviour) (Liou et al., 1996).
- Male Wistar rats were injected with 10 mg/kg paraquat i.p. for 4–24 weeks. Paraquat induced reduction in TH+ neurons of the SN (17% at 4-week mainly in the rostral region, up to 37% at 24 weeks expanding to the whole length of SN; evaluated by stereology). DOPA levels increased in the caudate-putamen (4–8 weeks) then returned to control values and dropped (25–30%) after 24 weeks. This seems to result from degeneration of DA neurons. TH level (Western blot) decreased in the caudate-putament after 24 weeks (55%) but this effect was not rejected by the loss in TH-ir neurons (being already dropped in the rostral part of SN after 4 weeks) (Ossowska et al., 2005). Clinical signs were not recorded in this study; however the study design was considered of relevance for the evaluation of the progression of the finding associated with neuronal loss.
- Paraquat treatment (i.p. injection 10 mg/kg bw every 5 days over 20 days) of Long Evans Hooded rats induced progressive (TH positive neurons stereology counted) loss in dopaminergic neurons up to 47% (end of week 8 post PQ exposure) and de!ciency in behavioural motor function (horizontal beam walking test) (after 4 and 8 weeks). Ubisol-Q10 (6 mg/bw) administration after completion of paraquat injections (when the degenerative process had already began (20% TH positive neurons lost)) was effective in blocking the progression of neurodegeneration and improved motor skills. To maintain this neuroprotection, continuous Ubisol-Q10 supplementation was required. Discontinuation of treatment resulted in neuronal death, suggesting that the presence of the antioxidant was essential for blocking the pathway (Muthukumaran et al., 2014).
- In Fernagut (2007) experiment, male mice overexpressing human a-syn under the Thy 1 promoter (Thy 1-aSYN) and WT were i.p. injected PQ 10 mg/kg once a week for 3 weeks. Despite degeneration of dopaminergic neurons (densitometric measurement and stereological analysis for counting TH+ neurons) in both Thy 1-aSYN mice and WT PQ-treated mice, behavioural impaired sensimotor performance was observed in non-treated Thy 1-aSYN mice only, remaining unchanged after PQ administration. The sensimotor abnormalities in Thy 1-aSYN were observed in a previous work (Fleming et al., 2004) and the lack of behavioural deficits after PQ administration was commented by the author as not surprising in the view of small magnitude neuronal loss TH-positive terminals in striatum (25%).
- Not endorsed

Uncertainties and inconsistencies:
- Motor abnormalities observed in PD display large interindividual variations.
- The model of striatal DA loss and its influence on motor output ganglia does not allow to explain specific motor abnormalities observed in PD (e.g. resting tremor vs bradykinesia) (Obeso et al. 2000). Other neurotransmitters (Ach) may play additional roles.
- There are some reports indicating that in subacute rotenone or MPTP models (non-human primates), a significant, sometimes complete, recovery of motor deficits can be observed after termination of toxicant treatment. While the transient loss of striatal DA can be explained by an excessive release of DA under acute toxicant treatment, the reported losses of TH-positive neurons in the SNpc and their corresponding nerve terminals in the striatum are currently not explained (Petroske et al. 2001).
- In MPTP treated baboons, the ventral region of the pars compacta was observed to be more severely degenerated that the dorsal region. This pattern is similar to the degeneration pattern in idiopathic PD in humans. These observations indicate that two subpopulations of nigrostriatal DA neurons with different vulnerabilities might exist (Varastet et al. 1994).
- According to the classical model of basal ganglia organization, DA is assumed to have a dichotomous effect on neurons belonging either to the direct or indirect pathway. More recent evidence however rather indicates that D1 and D2 receptors are expressed on most striatal neurons in parallel (Aizman et al. 2000).
- Large variability exists regarding the onset of the downstream AO. This is dependent upon the the stressor used and the route of exposure and variability in the experimentl outcome consequent to differences in the route of exposure is a frequent inconsistencies.
- Revision of AOP3 (Project: NP/EFSA/PREV/2024/02):
Uncertainties or inconsistencies
- Exposure to paraquat may decrease the number of nigral neurons without triggering motor impairment (Fernagut, 2007). This can be consequent to the low level of DA reduction or limited neuronal loss observed following the treatment.
- The impact of paraquat upon the striatum appears to be somewhat less pronounced than the effects of the pesticide upon SNc DA neuronal soma (Mangano et al., 2012). As well, some authors have failed to !nd changes in striatal DA levels or behavioural impairment, even in the presence of loss of DA soma (Thiruchelvam et al., 2003). It is conceivable that compensatory/buffer downstream processes provoked by soma loss, variations in experimental design (e.g. route of administration, dosing regimen, sacri!ce interval, striatal subregions tested, age of mice) can possibly contribute to some of the inconsistency observed across studies (Rojo et al., 2007; Prasad et al., 2009; Kang et al., 2010; Rappold et al., 2010).
- The effects on nigral dopaminergic neurons appear to be speci!c (Tieu et al., 2011). However, damage in dopaminergic cell bodies and terminal has not been consistently observed (Thiruchelvam et al., 2000b; Cicchetti et al., 2005). In addition, even in studies in which a loss of nigral dopaminergic neurons is detected, PQ does not have an effect on striatal dopamine level (Thiruchelvam et al., 2000b; McCormack et al., 2002). This lack of dopamine reduction might be related to the compensatory upregulation of tyrosine hydroxylase activity in the striatum after PQ injection (Thiruchelvam et al., 2000b; McCormack et al., 2002; Ossowska et al., 2005; Tieu 2011).
- The repeat dose administration of 10 mg/kg i.p. is likely representing the maximum tolerated dose of the chemical stressor. The observed movement disorders can, at least in part, come from systemic illness and the contribution of systemic pathological changes to the observed movement disorders cannot ruled out (Cicchetti et al., 2005).
- In-vivo, experimental reproducibility of the estimated mean number of TH positive neurons in the SNpc or TH positive axons and terminals in the striatum is weak and representing an uncertainty. In particular, Breckenridge et al. (2013) and Smyne et al. (2016) conducted in vivoexperiments where the administration of the chemical stressor Paraquat at an expected neurotoxic dose and treatment schedule showed no effect. The experiments were conductedfollowing a very thorough and comprehensive protocol. In addition, Smyne et al. (2016), conducted a systematic review of the published literature that has evaluated the effects of paraquat on the SNpc and striatum in male mice. In order to evaluate potential sources of variability, multiple information was extracted and evaluated. A number of experimental limitations were identi!ed which can reduce the strength of positive outcomes observed with paraquat. Nevertheless, some positive studies could not be dismissed and the differences in host susceptibility (e.g. dose, timing of treatment, species or strain, age of animal, iron accumulation, strain speci!c gene ontology) can explain contradictory effects observed following treatment with the chemical stressor paraquat in mice.
- Not endorsed

Known modulating factors:
- Revision of AOP3 (Project: NP/EFSA/PREV/2024/02):
Modulating Factor (MF) | MF Specification | Effect(s) on the KER | Reference(s)
Sex | | Differences between men and women in PD exists; women have a higher risk of developing disabling motor complications and non-motor fluctuations, while men have a higher risk of developing cognitive impairment, postural instability, and gait disorders. | Cattaneo et al. 2025
- Not endorsed

Quantitative understanding:
An example of quantitative analysis is reported in the table below. The analysis of the empirical data produced with the chemical toxicants supports a strong response- response relationship between the KE up and the KE down which also indicative of the temporal progression and relationship between the degeneration of striatal terminals of DA neurons, loss of DA neurons in the SNpc and the occurrence and severity of the motor deficits. This is also quantitatively supported by studies conducted in human PD patients.
Upstream key event (KE 4) | Downstream key event (AO) | References | Comments
Rat models | | |
45 % loss of TH-positive SNpc neurons in 7 month old rats, ca. 40 % loss in 12 month old rats Striatal DA reduced from 90 ng/mg (control) down to 45 ng/mg TH pos. neuron number 18000 (control) 10000 (rotenone) | Bradykinesia, postural instability, rigidity observed in 50 % of cases: 3 month old rats: after 12 days of rotenone 7 + 12 month old rats. After 6 days of rotenone Postural instability test: Distance required for the animal to regain postural stability: 3.5 cm (control) 5 cm (rotenone) Rearing test (rears/ 5 min): 10 (control 3 (rotenone) Loss of rearing performance evoked by rotenone was reversed by the DA agonist Apomorphine in 3 month old rats | Cannon et al. 2009 | Lewis rats + rotenone (3 mg/kg/day, i.p. daily)
Dopamine in the anterior and posterior striatum reduced by ca. 50 %. | Catalepsy test: decline from 35 s to 5 s. Grid test: decline from 30 s to 4 s Distance travelled in 10 min: reduction from 37 m to 17 m. Number of rearings: decline from 65 to 30. Inactivity time increased from 270 s to 400 s. Partial reversibility by L-DOPA treatment: L-DOPA: number of rearings increased from 16 to 30. L-DOPA: inactivity time reduced from 450 s to 360 s. L-DOPA: increase in the distance travelled from 12 to 16 m. | Alam et al. 2004 | Rats + rotenone (2.5 mg/kg) daily over the course of 48 days.
TH staining intensity reduced from 0.2 to 0.12 | Rearing scores reduced from 80 % (vehicle controls) to 20 % (rotenone group). Increase in the average time to initiate a step from 5 s to 11 s. | Fleming et al. 2004 | Rats + rotenone 2.5 mg/kg for 21 days i.v. or s.c.
Loss of striatal DA fibers by 54 % Loss of DA neurons by 28.5 % | Spontaneous locomotor activity after 1 week 100 % (control) 55 % (rotenone) | Höglinger et al. 2003 | Rats + rotenone (2.5 mg/kg/day for 28 days
Mouse models | | |
Subacute model: Striatal DA dropped from 11 ng/mg (control) to 2.5 ng/mg (MPTP) after 3 days. 3H-DA striatal uptake reduced from 2.9 pmol/mg (control) to 1.3 pmol/mg after 3 days of MPTP. Total nigrostriatal TH cell count was not affected. Chronic model: Striatal DA content reduced from 13 ng/ml down to 0.5 ng/ml at 1 week after MPTP treatment. 3H-DA uptake in the striatum reduced from 3 pmol/mg to 1 pmol/mg 1 week after start of MPTP treatment. TH staining in the nigrostriatal system reduced by ca. 50 % 1 week after initiation of MPTP treatment. | Subacute model: Rotarod performance reduced from 1800 AUC (control) down to 1500 AUC (MPTP). Chronic model: Rotarod performance reduced from 1800 AUC (control) to 1250 AUC (1 week after initiation of MPTP treatment) | Petroske et al. 2001 | Mouse + MPTP Subacute model: 25 mg/kg MPTP 1x days for 5 days Chronic model: MPTP (25 mg/kg + 250 mg/kg probenizid) in 3.5 day intervals for maximal 5 weeks
Reduction in TH staining intensity of at least 50 % required for detectable influence on motor performance. TH density in the nigrostriatal system correlated with the decline of rotarod performance (r2 = 0.87) | Rotarod performance reduced from 1250 AUC to 200 AUC Time on rod at a speed of 20 rpm: 125 s in controls, 25 s in MPTP animals | Rozas et al. 1998 | Mouse + MPTP
Monkey models | | |
Approx. 50 % loss of TH positive neurons in the SNpc. DA content in the caudate nucleu reduced to < 10 %; DA content of the putamen ca. 10 % compared with control | Mean duration in the bradykinesia test increased from 3 sec. (day 0) to 19 sec. at day 15 | Bezard et al. 2001 | Macaca + MPTP i.v. 0.2 mg/kg daily for 15 days
Human | | |
18F-dopa influx rate constants (Ki) Midbrain: Control: 0.008 Early PD: 0.008 Adv. PD: 0.006 Right putamen: Control: 0.017 Early PD: 0.006 Adv. PD: 0.0036 Left putamen: Control: 0.017 Early PD: 0.0096 Adv. PD: 0.005 | Early PD: UPDRS: 9 +/- 3 Adv. PD: UPDRS: 41+/- 15 | Rakshi et al. 1999 | Human PD patients
Putamen influx (Ki/min) detected by 18F-dopa control: 0.0123 asympt. PD: 0.0099 symptom. PD: 0.007 | Symptom. PD patients: mean UPDRS: 15.1 +/- 7.5 Correlation between total UPDRS and putamen Ki: r = -0.41 | Morrish et al. 1995 | Human PD
Uptake of 18F-DTBZ (VMAT2 tracer) reduced by: 20-36 % (caudate) 45-80 % (putamen) 31 % (SN) | UPDRS total: 12.1 +/- 7.1 Hoehn and Yahr : 1.0 +/- 0.1 | Lin et al. 2014 | Human PD
Caudate nucleus Ki/min Control: 0.011 PD group 3: 0.0067 Putamen Ki/min Control: 0.011 PD group 3: 0.0043 | UPDRS: 50 +/- 11.6 in PD group 3 | Broussolle et al. 1999 | Human PD
Reduction in 18F-CFT uptake in the posterior putamen (by 18 %); in the anterior putamen (by 28 %); in the caudate nucleus (by 51 %) | Correlation between total motor score of the UPDRS and 18F-CFT uptake: Posterior putamen: r = -0.62 Anterior putamen: r = -0.64 Caudate nucleus: r = -0.62 | Rinne et al. 1999 | Human PD
123I-CIT SPECT values in controls and PD cases with a Hoehn and Yahr rating of 2-2.5: Putamen (ipsilateral): Control: 6.13 PD: 1.84 Caudate (ipsilateral): Control: 6.93 PD: 3.66 Striatum (ipsilateral): Control: 6.28 PD: 2.33 | Correlation coefficient between striatal 123I-CIT binding and: Str. (ipsilateral) and Bradykinesia: r = -0.61 Str. (ipsilateral) and Rigidity: r = -0.46 Str. (ipsilateral) and UPDRS: r = -0.79 | Tissingh et al. 1998 | Human PD
Binding ration striatum/cerebellum detected by 123I-CIT / SPECT Control: 8.71 +/- 1.54 PD: 4.49 +/- 1.86 | Correlation between 123I-CIT binding to DAT and PD motor symptoms rated according to the Hoehn and Yahr scale: r = -0.75 Correlation according to the UPDRS: r = -0.49 | Asenbaum et al. 1997 | Human PD
Uptake of 123I-CIT in the putamen reduced to 54 %; uptake into the caudate nucleus reduced to 65 % | Correlation between CIT uptake in the putamen and Hoehn and Yahr stage: r = -0. 79 | Rinne et al. 1995 | Human PD
Decline in nigrostriatal DAT assed by 123I-CIT SPECT in PD patients | Correlation coefficients for 123I-CIT uptake in the striatum and: UPDRS: r =-0.54 Bradykinesia: r = -0.5 Rigidity: r = -0.27 Tremor: r = -0.3 Correlation coefficients for 123I-CIT uptake in the caudate and: UPDRS: r =-0.5 Bradykinesia: r = -0.43 Rigidity: r = -0.27 Tremor: r = -0.26 Correlation coefficients for 123I-CIT uptake in the putamen and: UPDRS: r =-0.57 Bradykinesia: r = -0.53 Rigidity: r = -0.29 Tremor: r = -0.37 | Benamer et al. 2000 | Human PD
- Revision of AOP3 (Project: NP/EFSA/PREV/2024/02):
DA neurons degeneration Parkinsonian | motor symptoms | Treatment | References
15% DA neuronal loss (Nissl staining and TH immunostaining) in SNpc | Mixed pattern of motor impairment observed for testing posture and speed but not for mobility (approx. 3 times the control, as average for total score) | Young adult Sprague-Dawley rats (2 months old) i.p. injected with PQ 10 mg/kg, twice a week for 4 weeks | Cicchetti et al.(2005)
Decrease in SN dopaminergic neurons of 36% and 61%, respectively (assessed by Fluorogold prelabelling method) Decline in striatal dopamine nerve terminal density of 87% and 94%, respectively (assessed by TH immunoreactivity) | Neurobehavioural syndrome characterised by reduced ambulatory (locomotor) activity 48 h after final treatment (during the course of 60 min experimental session) observed at both doses (reduction approx. 45% after 60 min) | Adult C57 BL/6J mice i.p. injected with PQ 5 and 10 mg/kg, 3 doses separated by 1 week each | Brooks et al. (1999)
Differential immunolocalisation and decreased expression levels of TH in SN (60%), FC (50%) and hippocampus (30%) (only measured at 10 mg/kg) Decrease in TH+ and FOX3+ neurons in SN (stereological count) of approximately 40% at 10 mg/kg and of approximately 10–15% at 5 mg/kg | Motor dysfunction (only observed at 10 mg/kg) after 2 weeks of treatment (progressive over the next days) with severe postural instability and gait impairment consistent with a unilateral lesion: • Curling test (qualitative asymmetry evaluation): ipsilateral • Gait impairment: walking footprint pathway (qualitative assessment), stride length of consecutive steps and step frequency | Adult male Swiss Albino mice i.p. treated with 5 and 10 mg/kg PQ twice a week for 4 weeks | Mitra et al. (2011)
Dose-dependent DA depletion in ipsilateral striatum 2 weeks after treatment. 26. 7, 60.3 and 91.5% at 1, 2 and 3 lg PQ respectively. The effect lasted up to 16 weeks Marked loss of Nissl substances and severe loss of neurons at 3 lg PQ (2 weeks after injection). The effect was considered moderate at 2 lg PQ (2 weeks after injection) | Circling behaviour (direction of the lesioned side) due to the imbalance of dopaminergic activity in striata (unilateral lesion) at 3 lg PQ Dose-dependent rotational behaviour in rats contralateral to the lesion side in response to apomorphine s.c. administration 0.5 mg/kg (inducing circling behaviour) at 3 lg PQ (2 weeks after injection) | Intracerebral (unilateral intranigral) injection of 1, 2 and 3 lg PQ in male Wistar rats for 16 weeks | Liou et al. (1996)
Progressive TH positive neurons (stereology count) loss up to 47% at the end of week 8 post PQ exposure | De!ciency in behavioural motor function (horizontal beam walking test) after 4 and 8 weeks | Long Evans Hooded rats i.p. injected PQ 10 mg/kg bw, every 5 days over 20 days | Muthukumaran et al. (2014)
Nigrostriatal dopaminergic neurons reduced in all age groups but progressive in 18-month-old PQ groups between 2 weeks and 3 months post-exposure | Reduction in locomotor activity and motor coordination, age dependent with 18-month old mice most affected and failing to recover 24 h post treatment | Male C57BL/6 mice (6 weeks, 5 months and 18 months old) i.p. treated with PQ 10 mg/kg twice a week for 3 weeks (6 injections in total) | Thiruchelvam et al. (2003)
- Not endorsed

Taxonomic applicability:
Parkinonian disorders are generally recognized as progressive age-related human neurodegenerative diseases more prevalent in males. However, the anatomy and function of the nigrostriatal pathway is conserved across mammalian species (Barron et al. 2010) and no sex and species restrictions were evidenciated using the chemical stressors rotenone and MPTP. It should be noted that animal behaviour models can only be considered as surrogates of human motor disorders as occuring in Parkinson's disease.

References:
Aizman O, Brismar H, Uhlén P, Zettergren E, Levey AI, Forssberg H, Greengard P, Aperia A (2000) Anatomical and physiological evidence for D1 and D2 dopamine receptor colocalization in neostriatal neurons. Nat Neurosci. 3(3):226-30.
Alam M, Schmidt WJ (2002) Rotenone destroys dopaminergic neurons and induces parkinsonian symptoms in rats. Behav Brain Res. 136(1):317-24.
Alam M, Schmidt WJ (2004) L-DOPA reverses the hypokinetic behaviour and rigidity in rotenone-treated rats. Behav Brain Res. 153(2):439-46. Albin RL, Young AB, Penney JB (1989) The functional anatomy of basal ganglia disorders. Trends Neurosci. 12(10):366-75.
Alexander GE, DeLong MR, Strick PL (1986) Parallel organization of functionally segregated circuits linking basal ganglia and cortex. Annu Rev Neurosci. 9:357-81.
Asenbaum S, Brücke T, Pirker W, Podreka I, Angelberger P, Wenger S, Wöber C, Müller C, Deecke L (1997) Imaging of dopamine transporters with iodine-123-beta-CIT and SPECT in Parkinson's disease. J Nucl Med. 38(1):1-6.
Aziz TZ, Peggs D, Sambrook MA, Crossman AR (1991) Lesion of the subthalamic nucleus for the alleviation of 1-methyl-4-phenyl-1,2,3,6-tetrahydropyridine (MPTP)-induced parkinsonism in the primate. Mov Disord. 6(4):288-92.
Baik JH, Picetti R, Saiardi A, Thiriet G, Dierich A, Depaulis A, Le Meur M, Borrelli E (1995) Parkinsonian-like locomotor impairment in mice lacking dopamine D2 receptors. Nature. 377(6548):424-8.
Benamer HT, Patterson J, Wyper DJ, Hadley DM, Macphee GJ, Grosset DG (2000) Correlation of Parkinson's disease severity and duration with 123I-FP-CIT SPECT striatal uptake. Mov Disord. 15(4):692-8.
Bergman H, Wichmann T, DeLong MR (1990) Reversal of experimental parkinsonism by lesions of the subthalamic nucleus. Science. 249(4975):1436-8.
Bernheimer H, Birkmayer W, Hornykiewicz O, Jellinger K, Seitelberger F (1973) Brain dopamine and the syndromes of Parkinson and Huntington. Clinical, morphological and neurochemical correlations. J Neurol Sci. 20(4):415-55.
Bezard E, Dovero S, Prunier C, Ravenscroft P, Chalon S, Guilloteau D, Crossman AR, Bioulac B, Brotchie JM, Gross CE (2001) Relationship between the appearance of symptoms and the level of nigrostriatal degeneration in a progressive 1-methyl-4-phenyl-1,2,3,6-tetrahydropyridine-lesioned macaque model of Parkinson's disease. J Neurosci. 21(17):6853-61.
Blandini F, Nappi G, Tassorelli C, Martignoni E (2000) Functional changes of the basal ganglia circuitry in Parkinson's disease. Prog Neurobiol. 62(1):63-88.
Blesa J, Pifl C, Sánchez-González MA, Juri C, García-Cabezas MA, Adánez R, Iglesias E, Collantes M, Peñuelas I, Sánchez-Hernández JJ, Rodríguez-Oroz MC, Avendaño C, Hornykiewicz O, Cavada C, Obeso JA (2012) The nigrostriatal system in the presymptomatic and symptomatic stages in the MPTP monkey model: a PET, histological and biochemical study. Neurobiol Dis. 48(1):79-91.
Boraud T, Bezard E, Guehl D, Bioulac B, Gross C (1998) Effects of L-DOPA on neuronal activity of the globus pallidus externalis (GPe) and globus pallidus internalis (GPi) in the MPTP-treated monkey. Brain Res. 787(1):157-60.
Bové J, Perier C (2012) Neurotoxin-based models of Parkinson's disease. Neuroscience. 211:51-76.
Breckenridge CB, Sturgess NC, Butt M, Wolf JC, Zadory D, Beck M, Mathews JM, Tisdel MO, Minnema D, Travis KZ, Cook AR, Botham PA, Smith LL, 2013. Pharmacokinetic, neurochemical, stereological and neuropathological studies on the potential effects of paraquat in the substantia nigra pars compacta and striatum of male C57BL/ 6J mice. Neurotoxicology, 37, 1–14. doi: 10.1016/j.neuro.2013.03.005
Brooks AI, Chadwick CA, Gelbard HA, Cory-Slechta DA, Federoff HJ, 1999. Paraquat elicited neurobehavioral syndrome caused by dopaminergic neuron loss. Brain Research, 823, 1–10.
Broussolle E, Dentresangle C, Landais P, Garcia-Larrea L, Pollak P, Croisile B, Hibert O, Bonnefoi F, Galy G, Froment JC, Comar D (1999) The relation of putamen and caudate nucleus 18F-Dopa uptake to motor and cognitive performances in Parkinson's disease. J Neurol Sci. 166(2):141-51.
Pierluigi Caboni, Todd B. Sherer, Nanjing Zhang, Georgia Taylor, Hye Me Na, J. Timothy Greenamyre, and John E. Casida. Rotenone, Deguelin, Their Metabolites, and the Rat Model of Parkinson's Disease Chemical Research in Toxicology 2004 17 (11), 1540-1548
Calne DB, Sandler M (1970) L-Dopa and Parkinsonism. Nature. 226(5240):21-4.
Cannon JR, Tapias V, Na HM, Honick AS, Drolet RE, Greenamyre JT (2009) A highly reproducible rotenone model of Parkinson's disease. Neurobiol Dis. 34(2):279-90.
Cattaneo, C., Pagonabarraga, J. Sex Differences in Parkinson’s Disease: A Narrative Review. Neurol Ther 14, 57–70 (2025). https://doi.org/10.1007/s40120-024-00687-6
Ceballos-Baumann AO, Obeso JA, Vitek JL, Delong MR, Bakay R, Linazasoro G, Brooks DJ (1994) Restoration of thalamocortical activity after posteroventral pallidotomy in Parkinson's disease. Lancet. 344(8925):814.
Cicchetti F, Lapointe N, Roberge-Tremblay A, Saint-Pierre M, Jimenez L, Ficke BW, Gross RE, 2005. Systemic exposure to paraquat and maneb models early Parkinson’s disease in young adult rats. Neurobiology of Disease, 20, 360–371.
DeLong MR (1990) Primate models of movement disorders of basal ganglia origin. Trends Neurosci. 13(7):281-5.
Earle KM (1968) Studies on Parkinson's disease including x-ray fluorescent spectroscopy of formalin fixed brain tissue. J Neuropathol Exp Neurol. 27(1):1-14.
Ehringer H, Hornykiewicz O (1960) Distribution of noradrenaline and dopamine (3-hydroxytyramine) in the human brain and their behavior in diseases of the extrapyramidal system. Klin Wochenschr. 38:1236-9.
Fernagut PO, Hutson CB, Fleming SM, Tetreaut NA, Salcedo J, Masliah E, Chesselet MF, 2007. Behavioral and histopathological consequences of paraquat intoxication in mice: effects of alpha-synuclein over-expression. Synapse, 61, 991–1001.
Filion M, Tremblay L (1991) Abnormal spontaneous activity of globus pallidus neurons in monkeys with MPTP-induced parkinsonism. Brain Res. 547(1):142-51.
Fleming SM, Salcedo J, Fernagut PO, Rockenstein E, Masliah E, Levine MS, Chesselet MF, 2004. Early and progressive sensorimotor anomalies in mice overexpressing wild-type human alpha-synuclein. Journal of Neuroscience, 24, 9434–9440.
Fleming SM, Zhu C, Fernagut PO, Mehta A, DiCarlo CD, Seaman RL, Chesselet MF (2004) Behavioral and immunohistochemical effects of chronic intravenous and subcutaneous infusions of varying doses of rotenone. Exp Neurol. 187(2):418-29.
Gilmour TP, Lieu CA, Nolt MJ, Piallat B, Deogaonkar M, Subramanian T (2011) The effects of chronic levodopa treatments on the neuronal firing properties of the subthalamic nucleus and substantia nigra reticulata in hemiparkinsonian rhesus monkeys. Exp Neurol. 228(1):53-8.
Heimer G, Bar-Gad I, Goldberg JA, Bergman H (2002) Dopamine replacement therapy reverses abnormal synchronization of pallidal neurons in the 1-methyl-4-phenyl-1,2,3,6-tetrahydropyridine primate model of parkinsonism. J Neurosci. 2002 Sep 15;22(18):7850-5.
Höglinger GU, Féger J, Prigent A, Michel PP, Parain K, Champy P, Ruberg M, Oertel WH, Hirsch EC (2003) Chronic systemic complex I inhibition induces a hypokinetic multisystem degeneration in rats. J Neurochem. 84(3):491-502.
Hutchinson WD, Levy R, Dostrovsky JO, Lozano AM, Lang AE (1997) Effects of apomorphine on globus pallidus neurons in parkinsonian patients. Ann Neurol. 42(5):767-75.
Koller WC (1992) When does Parkinson's disease begin? Neurology. 42(4 Suppl 4):27-31
Kordower JH, Freeman TB, Chen EY, Mufson EJ, Sanberg PR, Hauser RA, Snow B, Olanow CW (1998) Fetal nigral grafts survive and mediate clinical benefit in a patient with Parkinson's disease. Mov Disord. 13(3):383-93.
Kordower JH, Freeman TB, Snow BJ, Vingerhoets FJ, Mufson EJ, Sanberg PR, Hauser RA, Smith DA, Nauert GM, Perl DP (1995) Neuropathological evidence of graft survival and striatal reinnervation after the transplantation of fetal mesencephalic tissue in a patient with Parkinson's disease. N Engl J Med. 332(17):1118-24.
Leenders KL, Palmer AJ, Quinn N, Clark JC, Firnau G, Garnett ES, Nahmias C, Jones T, Marsden CD (1986) Brain dopamine metabolism in patients with Parkinson's disease measured with positron emission tomography. J Neurol Neurosurg Psychiatry. 49(8):853-60.
Levy R, Dostrovsky JO, Lang AE, Sime E, Hutchison WD, Lozano AM (2001) Effects of apomorphine on subthalamic nucleus and globus pallidus internus neurons in patients with Parkinson's disease. J Neurophysiol. 86(1):249-60.
Limousin P, Brown RG, Jahanshahi M, Asselman P, Quinn NP, Thomas D, Obeso JA, Rothwell JC (1999) The effects of posteroventral pallidotomy on the preparation and execution of voluntary hand and arm movements in Parkinson's disease. Brain. 122 ( Pt 2):315-27.
Lin SC, Lin KJ, Hsiao IT, Hsieh CJ, Lin WY, Lu CS, Wey SP, Yen TC, Kung MP, Weng YH (2014) In vivo detection of monoaminergic degeneration in early Parkinson disease by (18)F-9-fluoropropyl-(+)-dihydrotetrabenzazine PET. J Nucl Med. 55(1):73-9.
Liou HH, Chen RC, Tsai YF, Chen WP, Chang YC, Tsai MC, 1996. Effects of paraquat on the substantia nigra of the Wistar rats: neurochemical, histological, and behavioral studies. Toxicology and Applied Pharmacology, 137,34–41.
Lloyd KG, Davidson L, Hornykiewicz O (1975) The neurochemistry of Parkinson's disease: effect of L-dopa therapy. J Pharmacol Exp Ther. 195(3):453-64.
Luthman J, Fredriksson A, Sundström E, Jonsson G, Archer T (1989) Selective lesion of central dopamine or noradrenaline neuron systems in the neonatal rat: motor behavior and monoamine alterations at adult stage. Behav Brain Res. 33(3):267-77.
Minnema DJ, Travis KZ, Breckenridge CB, Sturgess NC, Butt M, Wolf JC, Zadory D, Beck MJ, Mathews JM, Tisdel MO, Cook AR, Botham PA, Smith LL, 2014. Dietary administration of paraquat for 13 weeks does not result in a loss of dopaminergic neurons in the substantia nigra of C57BL/6J mice. Regulatory Toxicology and Pharmacology, 68, 250–258.
Mitchell IJ, Clarke CE, Boyce S, Robertson RG, Peggs D, Sambrook MA, Crossman AR (1989) Neural mechanisms underlying parkinsonian symptoms based upon regional uptake of 2-deoxyglucose in monkeys exposed to 1-methyl-4-phenyl-1,2,3,6-tetrahydropyridine. Neuroscience. 32(1):213-26.
Mitra S, Chakrabarti N, and Bhattacharyy A, 2011. Differential regional expression patterns of a-synuclein, TNF-a, and IL-1b; and variable status of dopaminergic neurotoxicity in mouse brain after Paraquat treatment. Journal of Neuroin"ammation, 8, 163.
Moratalla R, Quinn B, DeLanney LE, Irwin I, Langston JW, Graybiel AM (1992) Differential vulnerability of primate caudate-putamen and striosome-matrix dopamine systems to the neurotoxic effects of 1-methyl-4-phenyl-1,2,3,6-tetrahydropyridine. Proc Natl Acad Sci U S A. 89(9):3859-63
Morrish PK, Sawle GV, Brooks DJ (1995) Clinical and [18F] dopa PET findings in early Parkinson's disease. J Neurol Neurosurg Psychiatry. 59(6):597-600.
Muthukumaran K, Leahy S, Harrison K, Sikorska M, Sandhu JK, Cohen J, Keshan C, Lopatin D, Miller H, Borowy- Borowski H, Lanthier P, Weinstock S, Pande S, 2014. Orally delivered water soluble Coenzyme Q10 (Ubisol- Q10) blocks on-going neurodegeneration in rats exposed to paraquat: potential for therapeutic application in Parkinson’s disease. Journal of Neuroscience, 15, 21.
Obeso JA, Rodríguez-Oroz MC, Benitez-Temino B, Blesa FJ, Guridi J, Marin C, Rodriguez M (2008) Functional organization of the basal ganglia: therapeutic implications for Parkinson's disease. Mov Disord. Suppl 3:S548-59.
Obeso JA, Rodríguez-Oroz MC, Rodríguez M, Lanciego JL, Artieda J, Gonzalo N, Olanow CW (2000) Pathophysiology of the basal ganglia in Parkinson's disease. Trends Neurosci. 23(10 Suppl):S8-19.
Papa SM, Desimone R, Fiorani M, Oldfield EH. (1999) Internal globus pallidus discharge is nearly suppressed during levodopa-induced dyskinesias. Ann Neurol. 46(5):732-8.
Penney JB Jr, Young AB (1986) Striatal inhomogeneities and basal ganglia function. Mov Disord. 1(1):3-15.
Perese DA, Ulman J, Viola J, Ewing SE, Bankiewicz KS (1989) A 6-hydroxydopamine-induced selective parkinsonian rat model. Brain Res. 494(2):285-93.
Petroske E, Meredith GE, Callen S, Totterdell S, Lau YS (2001) Mouse model of Parkinsonism: a comparison between subacute MPTP and chronic MPTP/probenecid treatment. Neuroscience. 106(3):589-601.
Pirker W (2003) Correlation of dopamine transporter imaging with parkinsonian motor handicap: how close is it? Mov Disord. 18 Suppl 7:S43-51.
Przedborski S, Levivier M, Jiang H, Ferreira M, Jackson-Lewis V, Donaldson D, Togasaki DM (1995) Dose-dependent lesions of the dopaminergic nigrostriatal pathway induced by intrastriatal injection of 6-hydroxydopamine. Neuroscience. 67(3):631-47.
Rakshi JS, Uema T, Ito K, Bailey DL, Morrish PK, Ashburner J, Dagher A, Jenkins IH, Friston KJ, Brooks DJ (1999) Frontal, midbrain and striatal dopaminergic function in early and advanced Parkinson's disease A 3D [(18)F]dopa-PET study. Brain. 122 ( Pt 9):1637-50.
Reynolds GP, Garrett NJ (1986) Striatal dopamine and homovanillic acid in Huntington's disease. J Neural Transm. 65(2):151-5.
Rinne JO, Kuikka JT, Bergström KA, Rinne UK (1995) Striatal dopamine transporter in different disability stages of Parkinson's disease studied with [(123)I]beta-CIT SPECT. Parkinsonism Relat Disord. 1(1):47-51.
Rinne JO, Ruottinen H, Bergman J, Haaparanta M, Sonninen P, Solin O (1999) Usefulness of a dopamine transporter PET ligand [(18)F]beta-CFT in assessing disability in Parkinson's disease. J Neurol Neurosurg Psychiatry. 67(6):737-41.
Rozas G, López-Martín E, Guerra MJ, Labandeira-García JL (1998) The overall rod performance test in the MPTP-treated-mouse model of Parkinsonism. J Neurosci Methods. 83(2):165-75.
Smeyne RJ, Breckenridge CB, beck M, Jiao Y, Butt MT, Wolf J, Zadory D, Minnema D, Sturgess NC, Travis KZ, Cook AR, Smith LL, Botham PA, 2016. Assessment of the effects of MPTP and Paraquat on dopaminergic neurons and microglia in the substantia nigra pars compacta of C57BL/6 mice. Public Library of Science (PLOS ONE). doi: 10.1371/journal.pone0164094
Snow BJ, Vingerhoets FJ, Langston JW, Tetrud JW, Sossi V, Calne DB (2000) Pattern of dopaminergic loss in the striatum of humans with MPTP induced parkinsonism. J Neurol Neurosurg Psychiatry. 68(3):313-6.
Thiruchelvam M, McCormack A, Rich!eld EK, Baggs RB, Tank AW, Di Monte DA, Cory-Slechta DA, 2003. Agerelated irreversible progressive nigrostriatal dopaminergic neurotoxicity in the paraquat and maneb model of the Parkinson’s disease phenotype. European Journal of Neuroscience, 18, 589–600.
Tissingh G, Bergmans P, Booij J, Winogrodzka A, van Royen EA, Stoof JC, Wolters EC (1998) Drug-naive patients with Parkinson's disease in Hoehn and Yahr stages I and II show a bilateral decrease in striatal dopamine transporters as revealed by [123I]beta-CIT SPECT. J Neurol. 245(1):14-20.
Tolwani RJ, Jakowec MW, Petzinger GM, Green S, Waggie K (1999) Experimental models of Parkinson's disease: insights from many models. Lab Anim Sci. 49(4):363-71.
Varastet M, Riche D, Maziere M, Hantraye P (1994) Chronic MPTP treatment reproduces in baboons the differential vulnerability of mesencephalic dopaminergic neurons observed in Parkinson's disease. Neuroscience. 63(1):47-56.
Widner H, Tetrud J, Rehncrona S, Snow B, Brundin P, Gustavii B, Björklund A, Lindvall O, Langston JW. (1992) Bilateral fetal mesencephalic grafting in two patients with parkinsonism induced by 1-methyl-4-phenyl-1,2,3,6-tetrahydropyridine (MPTP). N Engl J Med. 327(22):1556-63.